Synthetic Methods for the Preparation of Conformationally Restricted Analogues of Nicotine
Synthetic Methods for the Preparation of Conformationally Restricted Analogues of Nicotine. Biswajit Panda, et al. Molecules. 2021 Dec;26(24):7544. PMC8706964, S25

Synthesis of conformationally restricted nicotine analogues 25 and 26 developed in 2002 by Ullrich et al. []. The catalytic species involved in the synthetic pathway are indicated in blue, and the stoichiometric metal species used as additives are depicted in red.
